palmitoyl ethanolamide biosynthesis

Organisms with evidence: not recorded in this copy
Source: MetaCyc
The source copy stores no step order; order and directions below are inferred from shared metabolites.

Reaction steps:
1. palmitoyl-CoA + sn-glycerol 3-phosphate => 1-palmitoyl-sn-glycerol 3-phosphate + coenzyme A (EC 2.3.1.15; RXN-20564)
   enzyme: glycerol 3-phosphate acyltransferase, gene not recorded
2. an acyl-CoA + 1-palmitoyl-sn-glycerol 3-phosphate => a 1-palmitoyl-2-acyl-sn-glycerol 3-phosphate + coenzyme A (EC 2.3.1.51; RXN-20565)
   enzyme: 1-acyl-sn-glycerol-3-phosphate acyltransferase delta, gene not recorded
3. a 1-palmitoyl-2-acyl-sn-glycerol 3-phosphate + H2O => a 1-palmitoyl-2-acyl-sn-glycerol + phosphate (EC 3.1.3.4; RXN-20566)
   enzyme: phosphatidate phosphatase (phospholipid phosphatase 4), gene not recorded
4. CDP-choline + a 1-palmitoyl-2-acyl-sn-glycerol => a 1-palmitoyl-2-acyl-sn-glycero-3-phosphocholine + CMP + H+ (EC 2.7.8.2; RXN-20567)
   enzyme: 1,2-diacyl-sn-glycerol cholinephosphotransferase (choline/ethanolaminephosphotransferase 1), gene not recorded
5. a 1-palmitoyl-2-acyl-sn-glycero-3-phosphocholine + an L-1-phosphatidylethanolamine => an N-palmitoyl-phosphatidylethanolamine + a 2-acyl-sn-glycero-3-phosphocholine + H+ (EC 2.3.1.M82; RXN-20568)
   enzyme: phosphatidylcholine:phosphatidylethanolamine N-acyltransferase (phospholipase A/N-acyltransferase 3), gene not recorded
6. an N-palmitoyl-phosphatidylethanolamine + H2O => palmitoyl ethanolamide + a 1,2-diacyl-sn-glycerol 3-phosphate + H+ (EC 3.1.4.54; RXN-20516)
   enzyme: N-acylphosphatidylethanolamine-hydrolysing phospholipase (N-acetylphosphatidylethanolamine-hydrolysing phospholipase D), gene not recorded

Identifier: PWY-8055
Pathway class: Nitrogen-Containing Secondary Compound Biosynthesis
Expected taxonomic range: Eukaryota
Key reactions: N-acylphosphatidylethanolamine-hydrolysing phospholipase (N-acetylphosphatidylethanolamine-hydrolysing phospholipase D)
